MNXR203479: reaction in the MetaNetX namespace

Reaction: acetyl-CoA (MNXM1104266) + L-Methionyl-tRNA (Met) (MNXM741322) = N-acetyl-L-methionyl-tRNA(Met) (MNXM1563484) + CoA (MNXM727276)
Not balanced or not checked.
Compounds:
- acetyl-CoA (MNXM1104266; chebi:57288), C23H34N7O17P3S, charge -4, SMILES CC(=O)SCCNC(=O)CCNC(=O)[C@H](O)C(C)(C)COP(=O)([O-])OP(=O)([O-])OC[C@H]1O[C@@H](N2C=NC3=C2N=CN=C3N)[C@H](O)[C@@H]1OP(=O)([O-])[O-]
- L-Methionyl-tRNA (Met) (MNXM741322; biggM:mettrna), C15H22N6O4S*, charge 1, SMILES [*]CC1OC(N2C=NC3=C2N=CN=C3N)C(OC(=O)C([NH3+])CCSC)C1O
- N-acetyl-L-methionyl-tRNA(Met) (MNXM1563484; rheaG:19782)
- CoA (MNXM727276; chebi:57287), C21H32N7O16P3S, charge -4, SMILES CC(C)(COP(=O)([O-])OP(=O)([O-])OC[C@H]1O[C@@H](N2C=NC3=C2N=CN=C3N)[C@H](O)[C@@H]1OP(=O)([O-])[O-])[C@@H](O)C(=O)NCCC(=O)NCCS

The same reaction in each source database:
- Rhea 81991: L-methionyl-tRNA(Met) + acetyl-CoA = N-acetyl-L-methionyl-tRNA(Met) + CoA + H(+)
